Reaction: UDPglucuronate + Aldosterone <-> UDP + Aldosterone beta-D-glucuronide (SABIO-RK)
MetaNetX Reaction: MNXR130608

Homo sapiens: glucuronosyltransferase (EC 2.4.1.17), UGT2B7 (P16662). Source: Human uridine diphosphate-glucuronosyltransferase UGT2B7 conjugates mineralocorticoid and glucocorticoid metabolites (PMID 12746330).
  - Aldosterone + UDPglucuronate => UDP + Aldosterone beta-D-glucuronide; rate law Michaelis-Menten; recombinant; pH 7.5, 37 °C; concentration(UDPglucuronate) 0.0005 M, Km(Aldosterone) 7.6e-07 ± 9e-08 M, Vmax/Km(Aldosterone) 0.006447 ± 0.0002767 l g^-1 s^-1, Vmax 4.9e-10 ± 2.5e-11 mol s^-1 g^-1, concentration(Aldosterone) 1e-07 to 0.0005 M
  - UDPglucuronate + Aldosterone => Aldosterone beta-D-glucuronide + UDP; rate law Michaelis-Menten; recombinant; pH 7.5, 37 °C; concentration(Aldosterone) 1e-07 to 0.0005 M, Km(Aldosterone) 3.6e-07 ± 5e-08 M, Vmax 8e-11 ± 8.333e-12 mol s^-1 g^-1, concentration(UDPglucuronate) 0.0005 M, Vmax/Km(Aldosterone) 0.0002217 ± 4.667e-05 l g^-1 s^-1
Macaca fascicularis: glucuronosyltransferase (EC 2.4.1.17), UGT2B19 (Q9XT55). Source: Human uridine diphosphate-glucuronosyltransferase UGT2B7 conjugates mineralocorticoid and glucocorticoid metabolites (PMID 12746330).
  - Aldosterone + UDPglucuronate => UDP + Aldosterone beta-D-glucuronide; rate law Michaelis-Menten; recombinant; pH 7.5, 37 °C; concentration(Aldosterone) 1e-07 to 0.0005 M, Km(Aldosterone) 2.8e-07 ± 3e-08 M, Vmax 1.55e-10 ± 2.5e-11 mol s^-1 g^-1, concentration(UDPglucuronate) 0.0005 M, Vmax/Km(Aldosterone) 0.0005533 ± 8.667e-05 l g^-1 s^-1